Ccl21c: innate immunity interactions
Curated in InnateDB. Organism: Mus musculus.

- Relb physically interacts with Ccl21c (physical interaction; Ccl21c dna). chromatin immunoprecipitation assays, dendritic cell, bone marrow, PMID 15470505